Organism: Homo sapiens

Steps, following the curated links (steps without a link are placed after those that make their inputs):

Reaction 1: Liganded G12/13-activating GPCRs bind inactive heterotrimeric G-protein G12/13
Inputs: G-protein G12/G13 (inactive) + Ligand:GPCR complexes that activate G12/13
Outputs: Ligand:GPCR complexes that activate G12/13:Heterotrimeric G-protein G12/13 (inactive).
Compartment: plasma membrane
About 25 receptors are reported to couple to the G12/13 G protein subtype (Riobo & Manning, 2005).Direct assay methods have not identified a receptor that only couples with G12. At least one receptor (5-HT4) only couples with G13, but most other receptors are reported to couple with both G12 and G13.
Where:
  G-protein G12/G13 (inactive) = any of Heterotrimeric G-protein G12 (inactive), Heterotrimeric G-protein G13 (inactive)
  Heterotrimeric G-protein G12 (inactive) = complex of G-protein alpha (12):GDP, G-protein beta-gamma complex
  G-protein alpha (12):GDP = complex of GNA12, GDP
  G-protein beta-gamma complex = complex of G-protein gamma subunit, GNB
  G-protein gamma subunit = any of GNG2, GNG3, GNG4, GNG5, GNG7, GNG8, GNGT2, GNG10, GNG11, GNG12, GNG13, GNGT1
  GNB = any of GNB1, GNB2, GNB3, GNB4, GNB5
  Heterotrimeric G-protein G13 (inactive) = complex of G-protein alpha (13):GDP, G-protein beta-gamma complex
  G-protein alpha (13):GDP = complex of GDP, GNA13
  Ligand:GPCR complexes that activate G12/13 = any of TBXA2R:TXA2, ADRA1A,B,D:ADR,NAd
  TBXA2R:TXA2 = complex of TXA2, TBXA2R
  TXA2 = thromboxane A2(1-)
  ADRA1A,B,D:ADR,NAd = complex of ADR, NAd, ADRA1A,B,D
  ADR, NAd = any of ADR, NAd
  ADR = (R)-adrenaline(1+)
  NAd = (R)-noradrenaline(1+)
  ADRA1A,B,D = any of ADRA1A, ADRA1B, ADRA1D
  Ligand:GPCR complexes that activate G12/13:Heterotrimeric G-protein G12/13 (inactive). = complex of G-protein G12/G13 (inactive), Ligand:GPCR complexes that activate G12/13
PMID: 18374420, 12433842, 15749160
Follows, from another pathway: TP receptor can bind thromboxane; ADRA1A,B,D bind ADR,NAd
Next: step 2

Reaction 2: Liganded G12/13-activating GPCR acts as a GEF for G12/13
Inputs: GTP [cytosol] + Ligand:GPCR complexes that activate G12/13:Heterotrimeric G-protein G12/13 (inactive). [plasma membrane]
Outputs: GDP [cytosol] + Ligand:GPCR complexes that activate G12/13:Heterotrimeric G-protein G12/13 (active). [plasma membrane]
Catalysed by: Ligand:GPCR complexes that activate G12/13:Heterotrimeric G-protein G12/13 (inactive). [plasma membrane], guanyl-nucleotide exchange factor activity
The liganded receptor undergoes a conformational change, generating a signal that is propagated in a manner that is not completely understood to the G-protein. This stimulates the exchange of GDP for GTP in the G-protein alpha subunit, activating the G-protein.
This event is negatively regulated by some Activators of G protein signaling (AGS) proteins, a class of proteins identified in yeast functional screens for proteins able to activate G protein signaling in the absence of a G protein–coupled receptor (GPCR) (Cismowski et al. 1999, Takesono et al. 1999). AGS proteins contain G protein regulatory (GPR) motifs (also referred to as the GoLoco motif) that bind and stabilize the Galpha subunit in its GDP-bound conformation (Mochizuki et al. 1996, Peterson et al. 2000, Cao et al. 2004, Blumer & Lanier 2014). Some RGS proteins similarly bind to Galpha preventing the exchange of GDP for GTP (Soundararajan et al. 2008).
Where:
  Ligand:GPCR complexes that activate G12/13:Heterotrimeric G-protein G12/13 (active). = complex of G-protein G12/G13 (active), Ligand:GPCR complexes that activate G12/13
  G-protein G12/G13 (active) = any of Heterotrimeric G-protein G12 (active), Heterotrimeric G-protein G13 (active)
  Heterotrimeric G-protein G12 (active) = complex of G-protein alpha (12):GTP, G-protein beta-gamma complex
  G-protein alpha (12):GTP = complex of GTP, GNA12
  Heterotrimeric G-protein G13 (active) = complex of G-protein alpha (13):GTP, G-protein beta-gamma complex
  G-protein alpha (13):GTP = complex of GTP, GNA13
PMID: 12860983, 15096500, 10969064, 10559191, 11024022, 3113327, 3086311, 24302560, 18434541, 19212140, 9032437, 10471929, 8973305
Next: step 3

Reaction 3: The Ligand:GPCR:G12/13 complex dissociates
Inputs: Ligand:GPCR complexes that activate G12/13:Heterotrimeric G-protein G12/13 (active). [plasma membrane]
Outputs: GPCRs that activate G12/13 [plasma membrane] + G-protein alpha (12/13):GTP [plasma membrane] + Ligands of GPCRs that activate G12/13 [extracellular region] + 2 G-protein beta-gamma complex [plasma membrane]
The classical view of G-protein signalling is that the G-protein alpha subunit dissociates from the beta:gamma dimer. Activated G alpha (12/13) and the beta:gamma dimer then participate in separate signaling cascades. Although G protein dissociation has been contested (e.g. Bassi et al. 1996), recent in vivo experiments have demonstrated that dissociation does occur, though possibly not to completion (Lambert 2008).
Where:
  GPCRs that activate G12/13 = any of TBXA2R, ADRA1A,B,D
  G-protein alpha (12/13):GTP = any of G-protein alpha (12):GTP, G-protein alpha (13):GTP
  Ligands of GPCRs that activate G12/13 = any of TXA2, ADR, NAd
PMID: 18577758
Next: step 7, step 13, step 4, step 9
Leads on, in another pathway, to: PAK1:ARHGEF6 complex binds G-protein beta-gamma complex; G beta-gamma complex and PIP3 recruit BTK to membrane; Gbeta:gamma activation of PLC beta; Gbeta:gamma recruits PI3K gamma

Reaction 4: G alpha (12) binds BTK
Inputs: BTK [cytosol] + G-protein alpha (12):GTP [plasma membrane]
Outputs: G alpha (12):BTK [plasma membrane]
G-Protein Coupled Receptors (GPCR) sense extracellular signals and activate different Guanine nucleotide binding proteins. Upon activation, the Guanine nucleotide-binding protein subunit alpha-12 (GNA12) can bind directly to the PH domain of the non-receptor Tyrosine-protein kinase BTK (BTK) in vitro and in vivo. This binding results in the activation of BTK. Physiologically, BTK plays a key role in B lymphocyte development, differentiation and signalling.
Where:
  G alpha (12):BTK = complex of BTK, G-protein alpha (12):GTP
PMID: 9796816
Next: step 5

Reaction 5: BTK in G alpha (12)-BTK complex is activated
Inputs: G alpha (12):BTK
Outputs: G alpha (12):Active BTK
Compartment: plasma membrane
G-Protein Coupled Receptors (GPCR) sense extracellular signals and activate different Guanine nucleotide binding proteins. Upon activation, the Guanine nucleotide-binding protein subunit alpha-12 (GNA12) can bind the non-receptor Tyrosine-protein kinase BTK. In this complex, GNA12 triggers BTK activation. Physiologically, BTK plays a key role in B lymphocyte development, differentiation and signalling.
Where:
  G alpha (12):Active BTK = complex of Active BTK, G-protein alpha (12):GTP
PMID: 11742120, 9796816
Next: step 6

Reaction 6: G alpha (12)-BTK complex dissociates to Active BTK and G alpha (12)
Inputs: G alpha (12):Active BTK [plasma membrane]
Outputs: Active BTK [cytosol] + G-protein alpha (12):GTP [plasma membrane]
G-Protein Coupled Receptors (GPCR) sense extracellular signals and activate different Guanine nucleotide binding proteins. Upon activation, the Guanine nucleotide-binding protein subunit alpha-12 (GNA12) can bind to the non-receptor Tyrosine-protein kinase BTK. This complex facilitates BTK activation. Subsequently, the active BTK dissociates from GNA12 to phosphorylate downstream effectors. Physiologically, BTK plays a key role in B lymphocyte development, differentiation and signalling.
PMID: 9796816

Reaction 7: LARG activation by G alpha 12/13
Inputs: G-protein alpha (12/13):GTP [plasma membrane] + ARHGEF12 [cytosol]
Outputs: G-protein alpha (12/13):LARG [plasma membrane]
Leukemia-associated RhoGEF (LARG) serves as a G alpha responsive RhoGEF for G alpha 12, 13 and possibly G alpha q. G alpha 12 activity appears to depend on LARG tyrosine phosphorylation by Tec-family kinases (Suzuki et al. 2003) or FAK (Chikumi et al. 2002). The involvement of LARG may be specific to particular receptor signalling pathways; RNAi-mediated knockdown of LARG specifically inhibited thrombin signaling via PAR1 but not LPA receptors (Wang et al 2004).
Where:
  G-protein alpha (12/13):LARG = complex of G-protein alpha (12/13):GTP, ARHGEF12
PMID: 15143072, 12771155, 11799111, 12515866, 15951850
Follows, from another pathway: Dissociation of the TP:G13 complex; Thrombin-activated PARs:G12/13 (active) dissociate; Liganded Gi-activating GPCR acts as a GEF for Gi
Next: step 8, step 10

Reaction 8: LARG binds plexin B1
Inputs: G-protein alpha (12/13):LARG + PLXNB1
Outputs: G-protein alpha (12/13):LARG:Plexin B1
Compartment: plasma membrane
LARG binds plexin-B1, a transmembrane receptor for the semaphorin Sema4D. Binding of Sema4D to plexin-B1 stimulates RhoA activation.
Where:
  G-protein alpha (12/13):LARG:Plexin B1 = complex of G-protein alpha (12/13):LARG, PLXNB1
PMID: 12123608, 15951850

Reaction 9: G alpha (13) activates Rho guanine nucleotide exchange factor 1 (p115-RhoGEF)
Inputs: G-protein alpha (13):GTP [plasma membrane] + ARHGEF1 [cytosol]
Outputs: G13-activated p115-RhoGEF [plasma membrane]
p115-RhoGEF is a potent GTPase activating protein (GAP) for both G alpha 12 and G alpha 13 subunits. More importantly, the interaction between activated G alpha 13 (but not G alpha 12) triggers p115-RhoGEF activity. While this pathway may be important in vivo, in prostate-derived PC-3 cells RNAi mediated knockdown of p115-RhoGEF levels had no effect on the response to thrombin (Wang et al. 2004).
Where:
  G13-activated p115-RhoGEF = complex of G-protein alpha (13):GTP, ARHGEF1
PMID: 15143072, 11313914, 15951850, 22661716
Follows, from another pathway: Dissociation of the TP:G13 complex; Thrombin-activated PARs:G12/13 (active) dissociate; Liganded Gi-activating GPCR acts as a GEF for Gi
Next: step 12, step 10

Reaction 10: GEFs activate RhoA,B,C
Inputs: GTP [cytosol] + RhoA,B,C:GDP [plasma membrane]
Outputs: GDP [cytosol] + RHOA/B/C:GTP [plasma membrane]
Catalysed by: GEFs [cytosol], guanyl-nucleotide exchange factor activity
Guanine nucleotide exchange factors (GEFs) activate GTPases by enhancing the exchange of bound GDP for GTP. Much evidence points to GEFs being critical mediators of Rho GTPase activation (Schmidt and Hall, 2002). Many GEFs are known to be highly specific for a particular GTPase, e.g. Fgd1/Cdc42 and p115RhoGEF/Rho (Hart et al., 1996, Zheng et al., 1996). Others have a broader spectrum and activate several GTPases, e.g. Vav1 for Rac, Rho, and Cdc42 (Hart et al, 1994).
Where:
  RhoA,B,C:GDP = complex of RHOA/B/C, GDP
  RHOA/B/C = any of RhoA, RhoB, RhoC
  RHOA/B/C:GTP = complex of RHOA/B/C, GTP
  GEFs = any of RasGRF2, FGD1, VAV1, VAV2, VAV3, Tiam1, TIAM2, TRIO, MCF2L, Ect2, PLEKHG2, PLEKHG5, SOS1, SOS2, ABR, AKAP13, ARHGEF2, ARHGEF3, ARHGEF4, ARHGEF5, ARHGEF6, ARHGEF7, ARHGEF9, ARHGEF11, ARHGEF12, ARHGEF16, ARHGEF17, ARHGEF18, ARHGEF19, ARHGEF26, FGD2, FGD3, FGD4, ITSN1, KALRN, MCF2, NET1, NGEF, OBSCN, PREX1, G13-activated p115-RhoGEF, ARHGEF10, ARHGEF10L, ARHGEF15, ARHGEF33, ARHGEF35, ARHGEF37, ARHGEF38, ARHGEF39, ARHGEF40
PMID: 12101119, 9308960, 8810315, 8276860, 16212495
Next: step 11

Reaction 11: ROCK activation by RHO
Inputs: ROCK1,ROCK2 [cytosol] + RHOA/B/C:GTP [plasma membrane]
Outputs: Activated ROCK:RhoA/B/C:GTP [plasma membrane]
Inhibited by: ROCK1,ROCK2:ROCKi [cytosol]
ROCKs are primarily known as downstream effectors of RHO, but they can also be activated by arachidonic acid, which binds to the pleckstrin homology domain, releasing an autoinhibitory loop within ROCK and allowing catalytic activity (Araki et al. 2001). Proteolytic cleavage at the C-terminus by caspase-3 and granzyme B also activates ROCK1 and ROCK2, causing plasma membrane blebbing during apoptosis (Coleman et al. 2001, Sebbagh et al. 2005). Multiple targets of ROCK contribute to the stabilization of actin filaments and the generation of actin-myosin contractile force.
Where:
  ROCK1,ROCK2 = any of Rock1, ROCK2
  Activated ROCK:RhoA/B/C:GTP = complex of ROCK1,ROCK2, RHOA/B/C:GTP
  ROCK1,ROCK2:ROCKi = complex of ROCK1,ROCK2, ROCKi
  ROCKi = any of ripasudil, netarsudil
  ripasudil = ripasudil [Guide to Pharmacology:10423]
  netarsudil = netarsudil [Guide to Pharmacology:9322]
PMID: 11294240, 11283606, 15699075, 9920927, 8816443, 12778124, 8617235
Follows, from another pathway: VAV2 is a GEF for Rho/Rac family kinases; VAV3 is a GEF for Rho/Rac family kinases; Activation of Rho by LARG and PDZ-RhoGEF
Leads on, in another pathway, to: Myosin regulatory light chain phosphorylation by ROCK; Myosin phosphatase inactivation by ROCK; LIM kinase phosphorylation by ROCK

Reaction 12: p115-RhoGEF activation of RHOA
Inputs: GTP [cytosol] + RHOA:GDP [plasma membrane]
Outputs: GDP [cytosol] + RHOA:GTP [plasma membrane]
Catalysed by: G13-activated p115-RhoGEF [plasma membrane], guanyl-nucleotide exchange factor activity
ARHEF1 (p115-RhoGEF), recruited to the plasma membrane by binding to GTP-bound G-protein alpha (13) (GNA13), stimulates GDP to GTP exchange on RHOA, resulting in activation of the RHOA GTPase (Chen et al. 2012).
Where:
  RHOA:GDP = complex of GDP, RhoA
  RHOA:GTP = complex of GTP, RhoA
PMID: 22661716

Reaction 13: G alpha (12/13) auto-inactivates by hydrolysing GTP to GDP
Inputs: G-protein alpha (12/13):GTP
Outputs: G-protein alpha (12/13):GDP
Compartment: plasma membrane
Catalysed by: G-protein alpha (12/13):GTP, GTPase activity (EC 3.6.5.-)
When a ligand activates a G protein-coupled receptor, it induces a conformational change in the receptor (a change in shape) that allows the receptor to function as a guanine nucleotide exchange factor (GEF), stimulating the exchange of GDP for GTP on the G alpha subunit. In the traditional view of heterotrimeric protein activation, this exchange triggers the dissociation of the now active G alpha subunit from the beta:gamma dimer, initiating downstream signalling events. The G alpha subunit has intrinsic GTPase activity and will eventually hydrolyze the attached GTP to GDP, allowing reassociation with G beta:gamma. Additional GTPase-activating proteins (GAPs) stimulate the GTPase activity of G alpha, leading to more rapid termination of the transduced signal. In some cases the downstream effector may have GAP activity, helping to deactivate the pathway. This is the case for phospholipase C beta, which possesses GAP activity within its C-terminal region (Kleuss et al. 1994).
Where:
  G-protein alpha (12/13):GDP = any of G-protein alpha (12):GDP, G-protein alpha (13):GDP
PMID: 7937899
Follows, from another pathway: Dissociation of the TP:G13 complex; Thrombin-activated PARs:G12/13 (active) dissociate; Liganded Gi-activating GPCR acts as a GEF for Gi
Next: step 14

Reaction 14: Inactive G alpha (12/13) reassociates with G beta:gamma
Inputs: G-protein alpha (12/13):GDP + 2 G-protein beta-gamma complex
Outputs: G-protein G12/G13 (inactive)
Compartment: plasma membrane
The classical model of G-protein signaling suggests that the G-protein dissociates upon GPCR activation. The active alpha subunit then participates in signaling, until its intrinsic GTPase activity degrades the bound GTP to GDP. The inactive G alpha (12/13):GDP complex has much higher affinity for the G beta:gamma complex and consequently reassociates into the inactive heterotrimeric G-protein.
PMID: 16923326, 15951850
Follows, from another pathway: PDCL promotes formation of G-beta:G-gamma heterodimers

Reaction 15: ROCK1,2 bind ROCKi
Inputs: ROCK1,ROCK2 + ROCKi
Outputs: ROCK1,ROCK2:ROCKi
Compartment: cytosol
Ripasudil (Glanatec), as its hydrochloride hydrate (K-115), is a specifc Rho-associated coiled-coil containing protein kinase (ROCK) inhibitor (ROCKi) used for the treatment of glaucoma and ocular hypertension in Japan (Garnock-Jones 2014). Netarsudil is a USA-approved ROCKi used to treat glaucoma and ocular hypertenstion (Sturdivant et al. 2016, Tanna & Johnson 2018).
PMID: 25414122, 27072905, 30007591

Genes (80): ABR, ADRA1A, ADRA1B, ADRA1D, AKAP13, ARHGEF1, ARHGEF10, ARHGEF10L, ARHGEF11, ARHGEF12, ARHGEF15, ARHGEF16, ARHGEF17, ARHGEF18, ARHGEF19, ARHGEF2, ARHGEF26, ARHGEF3, ARHGEF33, ARHGEF35, ARHGEF37, ARHGEF38, ARHGEF39, ARHGEF4, ARHGEF40, ARHGEF5, ARHGEF6, ARHGEF7, ARHGEF9, BTK, ECT2, FGD1, FGD2, FGD3, FGD4, GNA12, GNA13, GNB1, GNB2, GNB3, GNB4, GNB5, GNG10, GNG11, GNG12, GNG13, GNG2, GNG3, GNG4, GNG5, GNG7, GNG8, GNGT1, GNGT2, ITSN1, KALRN, MCF2, MCF2L, NET1, NGEF, OBSCN, PLEKHG2, PLEKHG5, PLXNB1, PREX1, RASGRF2, RHOA, RHOB, RHOC, ROCK1, ROCK2, SOS1, SOS2, TBXA2R, TIAM1, TIAM2, TRIO, VAV1, VAV2, VAV3

These steps make up the pathway: G alpha (12/13) signalling events
Reactome R-HSA-416482

Parent pathway: GPCR downstream signalling

The G12/13 family is probably the least well characterized subtype, partly because G12/13 coupling is difficult to determine when compared with the other subtypes which predominantly rely on assay technologies that measure intracellular calcium. The G12/13 family are best known for their involvement in the processes of cell proliferation and morphology, such as stress fiber and focal adhesion formation. Interactions with Rho guanine nucleotide exchange factors (RhoGEFs) are thought to mediate many of these processes. (Buhl et al.1995, Sugimoto et al. 2003). Activation of Rho or the regulation of events through Rho is often taken as evidence of G12/13 signaling. Receptors that are coupled with G12/13 invariably couple with one or more other G protein subtypes, usually Gq.
PMID: 16102047, 7559569, 12588974, 19212140, 18814923